MNXR170015: reaction in the MetaNetX namespace

Reaction: reduced [NADPH--hemoprotein reductase] + desmosterol + O2 = oxidized [NADPH--hemoprotein reductase] + (24Z),26-hydroxydesmosterol + H2O
Not balanced or not checked.

The same reaction in each source database:
- Rhea 53236: desmosterol + reduced [NADPH--hemoprotein reductase] + O2 = (24Z),26-hydroxydesmosterol + oxidized [NADPH--hemoprotein reductase] + H2O + H(+)
